# acetophenone:carbon-dioxide ligase (ADP-forming)
KEGG reaction R05453

## Equation
2 ATP + Acetophenone + HCO3- + H2O + H+ <=> 2 ADP + 2 Orthophosphate + 3-Oxo-3-phenylpropanoate

## Compounds
  H2O (C00001, H2O)
  ATP (C00002, C10H16N5O13P3)
  ADP (C00008, C10H15N5O10P2)
  Orthophosphate (C00009, H3PO4)
  H+ (C00080, H)
  HCO3- (C00288, HCO3)
  Acetophenone (C07113, C8H8O)
  3-Oxo-3-phenylpropanoate (C07114, C9H8O3)

## Substrate-product pairs
  ATP / ADP (RC00002)
  Acetophenone / 3-Oxo-3-phenylpropanoate (RC00040)

## Pathways
  Ethylbenzene degradation (map00642)
  Microbial metabolism in diverse environments (map01120)
  Degradation of aromatic compounds (map01220)

## Enzymes
  acetophenone carboxylase (EC 6.4.1.8)

## Orthologs
  acetophenone carboxylase (apc, K10701)

## Cross-references
  RHEA: 28650
